Regulon: TreR regulon
Organism: Pediococcus pentosaceus ATCC 25745
Source: RegPrecise 3
Regulator type: Transcription factor
Regulation mode: repressor
Size: 3 genes in 2 operons
Method: comparative genomics reconstruction; positions are relative to the first gene's start codon
Biological process: Trehalose utilization
Effector: Trehalose-6-phosphate
Regulator family: GntR/Others
Regulator locus tag: PEPE_1805
Regulog: TreR - Lactobacillaceae

Regulated operons:
- treP. Sites: TAACTAGTATATACAAGGTA at -171 (score 5.8); CATCTTGTATATACAAGTTT at -95 (score 6.1). Genes: treP (PEPE_1804): Trehalose-specific PTS system, EIIABC component (EC 2.7.1.69).
- treR-treA. Sites: AAACTTGTATATACAAGATG at -142 (score 6.2); TACCTTGTATATACTAGTTA at -66 (score 5.7). Genes: treR (PEPE_1805): Trehalose utilization transcriptional repressor TreR, GntR family; treA (PEPE_1806): Trehalose-6-phosphate hydrolase (EC 3.2.1.93).
